Caption: The amyloid hypothesis assumes a serial model of causality, whereby abnormal elevations in Aβ drive tau hyperphosphorylation and other downstream manifestations of the disease. According to the dual pathway hypothesis, Aβ elevations and tau hyperphosphorylation can be linked by separate mechanisms driven by a common upstream molecular defect.
Paper: Linking Aβ and Tau in Late-Onset Alzheimer’s Disease: A Dual Pathway Hypothesis. Scott A. Small, et al. Neuron. ;60(4):534-542. PMC2692134, F1
Pathway figure: Linking AB and Tau in Late-Onset Alzheimer’s Disease: A Dual Pathway Hypothesis
